# CD3G
Type: protein
Organism: Homo sapiens
Identifier: P09693
Protein name: T-cell surface glycoprotein CD3 gamma chain

Curated causal relations that act on it:
- LCK (Tyrosine-protein kinase Lck) up-regulates the activity of CD3G by phosphorylation.
  Evidence (PMID 2470098; Mus musculus, T-lymphocyte): Last, we demonstrate directly that members of the CD3 complex, including the gamma, delta, and epsilon chains, as well as a putative zeta subunit, can be phosphorylated at tyrosine residues by the CD4/CD8.p56lck complex.